Organism: Homo sapiens
Location: Isoform 2:Cytoplasm
General function: Involved in binding
Specific function: Ileal protein which stimulates gastric acid and pepsinogen secretion. Seems to be able to bind to bile salts and bilirubins. Isoform 2 is essential for the survival of colon cancer cells to bile acid-induced apoptosis

Associated metabolites:
Taurocholic acid (PMID 12486725, 17139284, 17016423); 1beta-Hydroxycholic acid (PMID 12486725); 3b-Hydroxy-5-cholenoic acid (PMID 12486725); 3b,4b,7a,12a-Tetrahydroxy-5b-cholanoic acid (PMID 12486725); 3alpha,7alpha,12beta-Trihydroxy-5beta-cholanoic acid (PMID 12486725); 2b,3a,7a,12a-Tetrahydroxy-5b-cholanoic acid (PMID 12486725); 3a,4b,7a-Trihydroxy-5b-cholanoic acid (PMID 12486725); 1b,3a,12a-Trihydroxy-5b-cholanoic acid (PMID 12486725); 12-Ketodeoxycholic acid (PMID 12486725); 3a,4b,12a-Trihydroxy-5b-cholanoic acid (PMID 12486725); 3a,7a,12a,19-Tetrahydroxy-5b-cholanoic acid (PMID 12486725); 3b,12a-Dihydroxy-5a-cholanoic acid (PMID 12486725); 3alpha,7alpha-Dihydroxycoprostanic acid (PMID 12486725); 3b,7a-Dihydroxy-5b-cholanoic acid (PMID 12486725); 3a,6a,7b-Trihydroxy-5b-cholanoic acid (PMID 12486725); 3a,6b,7b,12a-Tetrahydroxy-5b-cholanoic acid (PMID 12486725); 1,3,12-Trihydroxycholan-24-oic acid (PMID 12486725); 3b,7a,12a-Trihydroxy-5a-Cholanoic acid (PMID 12486725); 3a,6b,7b,12b-Tetrahydroxy-5b-cholanoic acid (PMID 12486725); Allolithocholic acid (PMID 12486725); 3a,7a-Dihydroxycholanoic acid (PMID 12486725); 12a-Hydroxy-3-oxocholadienic acid (PMID 12486725); 3a,7b,12b-Trihydroxy-5b-cholanoic acid (PMID 12486725); 7-Ketodeoxycholic acid (PMID 12486725); 3b,7b,12a-Trihydroxy-5b-cholanoic acid (PMID 12486725); 3a,6b,7a,12a-Tetrahydroxy-5b-cholanoic acid (PMID 12486725); 3,7-Dihydroxy-12-oxocholanoic acid (PMID 12486725); 2b,3a,7a-Trihydroxy-5b-cholanoic acid (PMID 12486725); 3a,12b-Dihydroxy-5b-cholanoic acid (PMID 12486725); 1b,3a,7a-Trihydroxy-5b-cholanoic acid (PMID 12486725); 3a,6b,7b-Trihydroxy-5b-cholanoic acid (PMID 12486725); 3b,7a,12a-Trihydroxy-5b-cholanoic acid (PMID 12486725); 3b,7b,12a-Trihydroxy-5a-Cholanoic acid (PMID 12486725); 3a,7b,12a-Trihydroxy-5a-Cholanoic acid (PMID 12486725); 1,3,7,12-Tetrahydroxycholan-24-oic acid (PMID 12486725); 3a,4b,7a,12a-Tetrahydroxy-5b-cholanoic acid (PMID 12486725); 3b,12a-Dihydroxy-5b-cholanoic acid (PMID 12486725); 7a,12a-Dihydroxy-3-oxo-4-cholenoic acid (PMID 12486725); 7-Hydroxy-3-oxocholanoic acid (PMID 12486725); Nutriacholic acid (PMID 12486725); 3-Oxo-4,6-choladienoic acid (PMID 12486725); Allodeoxycholic acid (PMID 12486725); 3-Oxocholic acid (PMID 12486725); 7alpha-Hydroxy-3-oxo-5beta-cholan-24-oic acid (PMID 12486725); Allocholic acid (PMID 12486725); alpha-Muricholic acid (PMID 12486725); Allochenodeoxycholic acid (PMID 12486725); Chenodeoxycholic acid (PMID 12486725); 6a,12a-Dihydroxylithocholic acid (PMID 12486725); Chenodeoxycholic acid disulfate (PMID 12486725); Coprocholic acid (PMID 12486725); Cholic acid (PMID 12486725, 10592235); Deoxycholic acid (PMID 12486725); Deoxycholic acid disulfate (PMID 12486725); Isohyodeoxycholic acid (PMID 12486725); Isoursodeoxycholic acid (PMID 12486725); Isoallolithocholic acid (PMID 12486725); Isolithocholic acid (PMID 12486725); Hyodeoxycholic acid (PMID 12486725); Hyocholic acid (PMID 12486725); Lithocholic acid (PMID 12486725); Murocholic acid (PMID 12486725); Muricholic acid (PMID 12486725); Sulfolithocholic acid (PMID 12486725); Ursocholic acid (PMID 12486725); Ursodeoxycholic acid (PMID 12486725); 4a-Carboxy-4b-methyl-5a-cholesta-8,24-dien-3b-ol (PMID 12486725); Bisnorcholic acid (PMID 12486725); Trihydroxycoprostanoic acid (PMID 12486725); Varanic acid (PMID 12486725); 7-Sulfocholic acid (PMID 12486725); (3a,5b,7a)-23-Carboxy-7-hydroxy-24-norcholan-3-yl-b-D-Glucopyranosiduronic acid (PMID 12486725); 12b-Hydroxy-5b-cholanoic acid (PMID 12486725); 7b,12a-Dihydroxycholanoic acid (PMID 12486725); 7a,12b-dihydroxy-5b-Cholan-24-oic acid (PMID 12486725); 7a-Hydroxy-5b-cholanic acid (PMID 12486725); Glycochenodeoxycholate-3-sulfate (PMID 12486725); 3-Sulfodeoxycholic acid (PMID 12486725); Chenodeoxycholic acid sulfate (PMID 12486725); Isodeoxycholic acid (PMID 12486725); 3beta,12beta-Dihydroxy-5beta-cholanoic acid (PMID 12486725); Chenodeoxycholic acid 3-sulfate (PMID 12486725); Ursodeoxycholic acid 3-sulfate (PMID 12486725); Chenodeoxyglycocholic acid (PMID 12486725); Bile acid

Gene Ontology:
Function: binding; lipid binding; transporter activity
Process: transport; establishment of localization

References:
PMID 15489334, PMID 15372022, PMID 7619861, PMID 7588781, PMID 17909007, PMID 12486725

Protein: Gastrotropin (gene FABP6, UniProt P51161, HMDBP09119, locus 5q33.3-q34); also called Fatty acid-binding protein 6, GT, I-15P, I-BABP, ILBP, Ileal lipid-binding protein, Intestinal 15 kDa protein, Intestinal bile acid-binding protein